Sulbactam
Homo sapiens, Comparative Toxicogenomics Database, MeSH D013407

Interactions in context:
- ABCC4 protein results in increased transport of Sulbactam (PMID 17939016)
